# CADPS2
Organism: Homo sapiens
Identifier: Q86UW7
Protein name: Calcium-dependent secretion activator 2

Regulation collected from pathway and interaction resources:
1. ATM (Serine-protein kinase ATM) acts on CADPS2 [SPIKE; PMID 17525332]

Intercellular roles and location: intracellular